Organism: Homo sapiens
Source: UniProt location, location

Members (20):
ABCA7, ADGRB1, AGER, AIF1, ANXA1, BIN2, CDC42SE2, CLEC4E, DNM2, IRGM, MCOLN1, MEGF10, MYO1G, PIP5K1C, RAB11FIP2, RACK1, SH3BP1, SNX5, TICAM2, TRIP10

Category: Phagocytic cup